Macrophage TSC1-mediated AKT/MST1/NRF2 signaling pathway in I/R-triggered liver inflammation
Loss of macrophage TSC1 exacerbates sterile inflammatory liver injury through inhibiting the AKT/MST1/NRF2 signaling pathway. Ming Ni, et al. Cell Death Dis. 2024 Feb;15(2). PMC10869801, F0

Schematic illustration of macrophage TSC1-mediated AKT/MST1/NRF2 signaling pathway in I/R-triggered liver inflammation. Macrophage TSC1 can be activated in I/R-stressed livers. TSC1 activation promotes phosphorylation of AKT and MST1, which in turn increases NRF2 expression and inhibits ROS production and TLR4/NF-κB activation, resulting in reduced hepatocellular apoptosis in I/R-triggered liver injury

Automatic matches of the figure's words to Homo sapiens gene names (unchecked): HMGB1, TLR4, TSC1, MST1, KEAP1, TRAF6
